Pathway figure: Engineering of light-activated RET receptors
Paper: Optogenetic delivery of trophic signals in a genetic model of Parkinson’s disease. Alvaro Ingles-Prieto, et al. PLoS Genet. 2021 Apr;17(4):e1009479. PMC8049241, F1

Caption: (A) hRET and dRET consist of an extracellular ligand-binding domain (LBD), single-span transmembrane domain (TMD) and intracellular domain (KD: kinase domain, CTD: C-terminal tail domain). Activation by a GFL and GFRα was shown to result in the formation of a human ternary complex (binding model of Schlee et al. []). (B) In light-activated Opto-h/dRET, the LOV domain of the AUREOCHROME1 photoreceptor of V. frigida is incorporated at the receptor C-terminus. (C) MAPK/ERK pathway activation in response to blue light (I = 250 μW/cm2, λ = 470 nm, 8h continuous) for HEK293 cells transfected with Opto-hRET, Opto-dRET or Opto-dRETMEN2B. The MAPK/ERK reporter utilizes a pathway-specific Elk1 trans-activator to induce transcription of luciferase (LUC; see for details). Light units (LU; mean ± SD) for dark treated cells and illuminated cells are given (n = 6 to 12, three independent experiments; t-test, *: p < .0001).
